Fatty acid biosynthesis in Clostridium kluyveri (strain ATCC 8527 / DSM 555 / NBRC 12016 / NCIMB 10680 / K1)

Class: Lipid metabolism

Member: Beta-ketoacyl-[acyl-carrier-protein] synthase III, gene fabH (CKL_0102), UniProt A5N4E1, EC 2.3.1.180
  malonyl-[ACP] + acetyl-CoA + H(+) = 3-oxobutanoyl-[ACP] + CO2 + CoA [RHEA:12080]
  Location: Cytoplasm
  Function: Catalyzes the condensation reaction of fatty acid synthesis by the addition to an acyl acceptor of two carbons from malonyl-ACP. Catalyzes the first condensation reaction which initiates fatty acid synthesis and may therefore play a role in governing the total rate of fatty acid production. Possesses both acetoacetyl-ACP synthase and acetyl transacylase activities. Its substrate specificity determines the biosynthesis of branched-chain and/or straight-chain of fatty acids.
  Evidence for the pathway: by sequence model
